nek8 (ZFIN:ZDB-GENE-020509-1)
GO-CAM causal activity model. Organism: Danio rerio.

Annotated activities:
- nek8 acts causally upstream of or within renal tubule development [PMID 12421721]
- nek8 acts causally upstream of or within determination of heart left/right asymmetry [PMID 23274954]
- nek8 acts causally upstream of or within pronephros development [PMID 23793029]
- nek8 acts causally upstream of or within heart looping [PMID 23274954]
- nek8 acts causally upstream of or within pronephros formation [PMID 22687244]
Other statements:
- nek8 (located in cilium) [PMID 22687244]